# Aphidicol-16-ene
KEGG compound C11891

Properties
* Formula: C20H32
* Exact mass: 272.2504
* Mol weight: 272.4681

Reactions
* 9alpha-Copalyl diphosphate <=> Aphidicol-16-ene (R06314)
* Aphidicol-16-ene <=> Aphidicolin (R06317)

Classification
* Lipids > PR  Prenol lipids > PR01 Isoprenoids > PR0104 C20 isoprenoids (diterpenes) > PR010416 Aphidicolane diterpenoids
* Phytochemical compounds > Terpenoids > Diterpenoids (C20) > Aphidicolane

Cross-references
* CAS: 52592-29-7
* PubChem: 14053
* ChEBI: 29518
* NIKKAJI: J1.496.974H
